Steffimycin biosynthetic gene cluster (DoBISCUIT) (part 2 of 2)

Organism: Streptomyces steffisburgensis; strain NRRL 3193 (=NBRC 13446)

- stfD (Stref_00180, AM156932 17840-15984, -): SNF2 family protein. 5.2 function unknown
  PMID 16751529: Isolation, characterization, and heterologous expression of the biosynthesis gene cluster for the antitumor anthracycline steffimycin. (Appl Environ Microbiol. , 2006) Curator's comment: steffimycin生合成gene clusterのクローニング、特徴づけ。 36ORFsが見つかり、そのうち24ORFsを含む26.5 kb領域がおそらくsteffimycin生合成に関連する。 stfD: Unknown 配列解析のみ。 SNF2 domain (pfam00176)で定義されるSNF2 familyのタンパクに似ている。 SNF2 domainは、転写、調節、DNA修復、DNA組み換え、クロマチン巻き戻しなど様々な過程に関連するATP-dependent proteinsに見られる。 Family/Domain FD IPR000330, IPR001650 Curator's comment: [IPR000330] SNF2-related (Domain) [IPR001650] DNA/RNA helicase, C-terminal (Domain)
- sfrB (Stref_00190, AM156932 19341-17833, -): steffimycin resistance transporter. 4.3 transport
  PMID 16751529: Isolation, characterization, and heterologous expression of the biosynthesis gene cluster for the antitumor anthracycline steffimycin. (Appl Environ Microbiol. , 2006) Curator's comment: steffimycin生合成gene clusterのクローニング、特徴づけ。 36ORFsが見つかり、そのうち24ORFsを含む26.5 kb領域がおそらくsteffimycin生合成に関連する。 sfrB: Transmembrane efflux protein sfrA and sfrBはsteffimycin抵抗性に関連する候補。 SfrAはMMPL familyの膜内在性タンパク(pfam03176)に、 SfrBはMFS familyのpermeases(COG0477)に似ている。 S.steffisburgensisは少なくとも50ug/mlのsteffimycinに抵抗性を示す。 Stf2B3(sfrBあり)を発現したS.albusは25ug/ml steffimycinに抵抗性あり。 pEM4KSEH(sfrAあり)を発現したS.albusはsteffimycinへの抵抗性を全く示さない。 (data not shown) この結果は、実際の抵抗性決定因子としてSfrBを指摘する。しかし、S.steffisburgensisで観察されたレベルの抵抗性を与えるためにはSfrB and SfrAの協力が必要なのかもしれない。
- stfRIII (Stref_00200, AM156932 19419-19919, +): putative MarR family transcriptional regulator. 4.1 transcriptional regulator
  PMID 16751529: Isolation, characterization, and heterologous expression of the biosynthesis gene cluster for the antitumor anthracycline steffimycin. (Appl Environ Microbiol. , 2006) Curator's comment: steffimycin生合成gene clusterのクローニング、特徴づけ。 36ORFsが見つかり、そのうち24ORFsを含む26.5 kb領域がおそらくsteffimycin生合成に関連する。 stfRIII : Putative transcriptional regulator 配列解析のみ。 MarR proteinsに似ている。 Family/Domain FD IPR000835 Curator's comment: [IPR000835] HTH transcriptional regulator, MarR (Family) function; sequence-specific DNA binding transcription factor activity PRINTS PR00598 hitなし
- stfPI (Stref_00210, AM156932 19995-21203, +): putative cytochrome P450. 3.3 modification reduction
  PMID 16751529: Isolation, characterization, and heterologous expression of the biosynthesis gene cluster for the antitumor anthracycline steffimycin. (Appl Environ Microbiol. , 2006) Curator's comment: steffimycin生合成gene clusterのクローニング、特徴づけ。 36ORFsが見つかり、そのうち24ORFsを含む26.5 kb領域がおそらくsteffimycin生合成に関連する。 stfPI: Monooxygenase 配列解析から、cytochrome P450 StfPI and dehydrogenase StfEはおそらくC-10 keto基形成に関与すると提唱されている。 酵素反応の実験確認はないが、各中間体が検出されていることから、 L-rhamnose付着 → L-rhamnose C-2' methoxy基形成 → C-10 keto基形成 → C-8 methoxy基形成 = steffimycin という順番であることは確かである。 Related Reference ACC P48635 PmId PMID 8416893: Identification of a Saccharopolyspora erythraea gene required for the final hydroxylation step in erythromycin biosynthesis. (J Bacteriol. , 1993) PMID 7849045: ( , ) Curator's comment: Blast 29th, id40%, 1e-64 Saccharopolyspora erythraea_eryK Erythromycin C-12 hydroxylase(EC 1.14.13.154) --- [PMID: 8416893](1993) Saccharopolyspora erythraea (Streptomyces erythraeus)において、P450 monooxygenase familyに属するEryKが、erythromycin生合成の最終反応の1つであるmacrolactone ringのC-12 hydroxylationに関与していることをeryK変異体を作成して調べている。 --- [PMID: 7849045](1995) 不溶性封入体としてE.coliでEryKを過剰産生し、可溶化、再折りたたみ、active holo-EryK再構築をした。動態確認で、erythromycin Bより1200-1900倍もerythromycin Dを基質として好むことが分かった。
- stfE (Stref_00220, AM156932 21249-22829, +): putative FAD-dependent oxidoreductase. 3.3 modification reduction
  PMID 16751529: Isolation, characterization, and heterologous expression of the biosynthesis gene cluster for the antitumor anthracycline steffimycin. (Appl Environ Microbiol. , 2006) Curator's comment: steffimycin生合成gene clusterのクローニング、特徴づけ。 36ORFsが見つかり、そのうち24ORFsを含む26.5 kb領域がおそらくsteffimycin生合成に関連する。 StfE: Dehydrogenase 配列解析から、cytochrome P450 StfPI and dehydrogenase StfEはおそらくC-10 keto基形成に関与すると提唱されている。 酵素反応の実験確認はないが、各中間体が検出されていることから、 L-rhamnose付着 → L-rhamnose C-2' methoxy基形成 → C-10 keto基形成 → C-8 methoxy基形成 = steffimycin という順番であることは確かである。 Related Reference ACC Q9ALN1 NITE Spino_00120 PmId PMID 17985910: The biosynthesis of spinosyn in Saccharopolyspora spinosa: synthesis of the cross-bridging precursor and identification of the function of SpnJ. (J Am Chem Soc. , 2007) Curator's comment: Blast 5th, id56%, 1e-143 Saccharopolyspora spinosa_spnJ Putative oxidoreductase spnJをクローニング、発現、精製して得たSpnJはflavoproteinsの特徴を示す。 SpnJの基質として直線polyketide前駆体と対応する環化macrolactoneを合成し、SpnJと反応させた。 直線polyketideはSpnJの基質とはならなかったが、macrolactoneはそのketoneへと変換された。 よって、SpnJは直線polyketideではなく、それがlactonizationされたmacrolactoneのC-15の酸化 (-OH → =O)に特異的なoxidaseである。 ACC Q0PCD7 NITE Acla_00150 PmId PMID 17242508: Structure determination by multiwavelength anomalous diffraction of aclacinomycin oxidoreductase: indications of multidomain pseudomerohedral twinning. (Acta Crystallogr D Biol Crystallogr. , 2007) PMID 17395717: Aclacinomycin oxidoreductase (AknOx) from the biosynthetic pathway of the antibiotic aclacinomycin is 
- stfOII (Stref_00230, AM156932 24050-22887, -): putative oxidoreductase. 3.3 modification reduction
  PMID 16751529: Isolation, characterization, and heterologous expression of the biosynthesis gene cluster for the antitumor anthracycline steffimycin. (Appl Environ Microbiol. , 2006) Curator's comment: steffimycin生合成gene clusterのクローニング、特徴づけ。 36ORFsが見つかり、そのうち24ORFsを含む26.5 kb領域がおそらくsteffimycin生合成に関連する。 stfOII : Monooxygenase 配列解析のみ。 aglyconeがglycosylationされた後の8-methoxy基の導入は、StfOII and StfMIII によってされそう。 stfOII はmethyl基導入に先立つmonooxygenaseであると提唱されている。 この反応は提唱経路で最終stepに当たる。 Related Reference ACC P0ABR5 PmId PMID 9603882: Characterization of the hca cluster encoding the dioxygenolytic pathway for initial catabolism of 3-phenylpropionic acid in Escherichia coli K-12. (J Bacteriol. , 1998) PMID 9205837: ( , ) Curator's comment: Blast 239th, id34%, 4e-27, N末部分hit E.coli_hcaE(hcaA, hcaA1 etc.) 3-phenylpropionate/cinnamic acid dioxygenase subunit alpha(EC 1.14.12.19) synonym: Digoxigenin subunit alpha --- UniProt function(ref.5=[PMID: 9603882](1998)); multicomponent 3-phenylpropionate dioxygenaseの一部。 3-phenylpropionic acid (PP) → 3-phenylpropionate-dihydrodiol (PP-dihydrodiol) cinnamic acid (CI) → cinnamic acid-dihydrodiol (CI-dihydrodiol) --- [PMID: 9205837](1997) 3-phenylpropionic acid (PP)の初期代謝に関与するdioxygenolytic pathwayをコードする遺伝子群として、 hca clusterを同定している。 hcaA1A2CBDのうち、hcaA1A2CDが3-phenylpropionate dioxygenaseをコードし、hcaBがcis-dihydrodiol dehydrogenaseをコードすることが示唆されている。また、hcaTがpermease, hcaRがregulatorをコードすることが推測されている。 Family/Domain FD IPR017941 Curator's comment: [IPR017941] Rieske [2Fe-2S]
- stfMII (Stref_00240, AM156932 25243-24068, -): putative O-methyltransferase. 3.2 modification methylation; EC 2.1.1.-
  PMID 16751529: Isolation, characterization, and heterologous expression of the biosynthesis gene cluster for the antitumor anthracycline steffimycin. (Appl Environ Microbiol. , 2006) Curator's comment: steffimycin生合成gene clusterのクローニング、特徴づけ。 36ORFsが見つかり、そのうち24ORFsを含む26.5 kb領域がおそらくsteffimycin生合成に関連する。 stfMII : O-Methyltransferase 配列解析。 StfMII はdeoxysugar L-nogaloseのメチル化に関与するSnogYと近しいhomologueなので、 L-rhamnoseでのC-2' hydroxy基のメチル化を担うmethyltransferaseでありうる。 Related Reference ACC O54261 NITE Nogl_00410 PmId PMID 22120896: Identification of late-stage glycosylation steps in the biosynthetic pathway of the anthracycline nogalamycin. (Chembiochem. , 2012) Curator's comment: Blast 3rd, id55%, 7e-97 Streptomyces nogalater_snogY SnogY [DoBISCUIT]demethoxynogalose C-2' O-methyltransferase_snogY aglycone生合成とdeoxysugar形成に必要な29ORFsを含むpSnogaoriを異種ホストS. albusに導入。 ・3',4'-demethoxynogalose-1-hydroxynogalamycinone ・nogalamineがC-C結合ありrhodosamineで置換されたnogalamycin R ・nogalamineがC-C結合なし2-deoxyfucoseで置換されたnogalamycin F がS. albus/pSnogaoriで産生された。 sno clusterにあるO-methyltransferase候補のうち、pSnogaoriにはsnogYが含まれるが、snogM and snogLは含まれない。 S. albus/pSnogaoriの産物はどれもnogalose部分のC2'にmethoxy基を含むので、SnogYがC2'でのO-methylationを担う。 提唱経路schemeでは、aglyconeに付着されてからメチル化を受けるとされている。 ACC Q2P9Y7 NITE Stref_00280 PmId PMID 16751529: Isolation, characterization, and heterologous expression of the biosynthesis gene cluster for the antitumor anthracycline steffimycin. (Appl Environ Microbiol. , 2006) Curator's comment: Blast 18th, id42%
- stfF (Stref_00250, AM156932 25574-25233, -): muconolactone delta-isomerase family protein. 5.2 function unknown
  PMID 16751529: Isolation, characterization, and heterologous expression of the biosynthesis gene cluster for the antitumor anthracycline steffimycin. (Appl Environ Microbiol. , 2006) Curator's comment: steffimycin生合成gene clusterのクローニング、特徴づけ。 36ORFsが見つかり、そのうち24ORFsを含む26.5 kb領域がおそらくsteffimycin生合成に関連する。 stfF: Unknown 配列解析のみ。 muconolactone delta-isomerases (pfam02426)に属する。 5-chloromuconolactone → cis-dienelactone への変換をする 5-chloromuconolactone dehalogenase_ClcFに似ている。 Related Reference ACC Q8G9L0 PmId Curator's comment: Blast 3rd, id39%, 5e-05, N末alignmentイマイチ、C末gapあり Rhodococcus opacus(Nocardia opaca)_clcF 5-chloromuconolactone dehalogenase --- [PMID: 12218013](2002) 産物のHPLC解析などから、3-chlorocatechol分解において、 ClcFが5-chloromuconolactone → cis-dienelactoneを担う5-chloromuconolactone dehalogenaseであることを確認。 muconolactone isomerasesに配列が似ているが、muconolactone-isomerizing activityを示さない。 --- [PMID: 12957954](2003) (19)F NMRを使って、ClcFは5-fluoromuconolactone → cis-dienelactoneへのdehalogenationを触媒することを確認。
- stfG (Stref_00260, AM156932 26916-25654, -): glycosyltransferase. L-rhamnose; 2.3 modification addition of sugar moiety
  PMID 16751529: Isolation, characterization, and heterologous expression of the biosynthesis gene cluster for the antitumor anthracycline steffimycin. (Appl Environ Microbiol. , 2006) PMID 18224649: Glycosylated derivatives of steffimycin: insights into the role of the sugar moieties for the biological activity. (Chembiochem. , 2008) Curator's comment: [PMID: 16751529](2006) steffimycin生合成gene clusterのクローニング、特徴づけ。 36ORFsが見つかり、そのうち24ORFsを含む26.5 kb領域がおそらくsteffimycin生合成に関連する。 stfG: Glycosyltransferase stfGを不活化するとcompound 3を産生。glycosylateされた化合物なし。 compound 3 = 8-demethoxy-10-deoxysteffimycinone stfGで相補され、steffimycin産生を回復。 L-rhamnose生合成genesを持たないstf clusterをS. albusで発現しても同じcompound 3を検出。 StfG homologuesはanthracyclinesの生合成に関与するよく知られたglycosyltransferaseである。 --- [PMID: 18224649](2008) abstract steffimycinの新しいglycosylated派生体が作成できたことから、L-rhamnosyltransferase StfGが 8-demethoxy-10-deoxysteffimycinoneへ付着する基質糖の柔軟性が実証されている。 Related Reference ACC Q9L4U6 NITE Acla_00210 PmId PMID 15911373: AknT is an activating protein for the glycosyltransferase AknS in L-aminodeoxysugar transfer to the aglycone of aclacinomycin A. (Chem Biol. , 2005) PMID 17685523: Characterization of rhodosaminyl transfer by the AknS/AknT glycosylation complex and its use in reconstituting the biosynthetic pathway of aclacinomycin A. (J Am Chem Soc. , 2007) Curator's comment: BLAST id56% Streptomyces galilaeus_aknS Putative glycosyl transferase [DoBISCUIT]L-rhodosamine glycosyltransferase --- [PMID: 15911373](2005) AknKの実験に
- stfPII (Stref_00270, AM156932 28077-26977, -): putative glycosyltransferase helper protein. 2.3 modification addition of sugar moiety
  PMID 16751529: Isolation, characterization, and heterologous expression of the biosynthesis gene cluster for the antitumor anthracycline steffimycin. (Appl Environ Microbiol. , 2006) Curator's comment: steffimycin生合成gene clusterのクローニング、特徴づけ。 36ORFsが見つかり、そのうち24ORFsを含む26.5 kb領域がおそらくsteffimycin生合成に関連する。 stfPII: Cytochrome P450-like 配列解析。 stfG and stfPII はsugar moiety L-rhamnoseの付着に関与する。 StfPII はヘム補欠分子族を結合するために必須のCysを欠いたCYP450に似ている。 Related Reference ACC Q9L4U5 NITE Acla_00220 PmId PMID 15911373: AknT is an activating protein for the glycosyltransferase AknS in L-aminodeoxysugar transfer to the aglycone of aclacinomycin A. (Chem Biol. , 2005) PMID 17685523: Characterization of rhodosaminyl transfer by the AknS/AknT glycosylation complex and its use in reconstituting the biosynthetic pathway of aclacinomycin A. (J Am Chem Soc. , 2007) Curator's comment: Blast 2nd, id40%, 1e-57, gapあり Streptomyces galilaeus_aknT AknT [DoBISCUIT]glycosyltransferase helper protein --- [PMID: 15911373](2005) AknKの実験に基づき代替基質として2-deoxyfucoseを用いたAknS/Tの実験。 AknS単独でも活性はあるが、AknTがないと活性は低い。 -- [PMID: 17685523](2007) dTDP-L-rhodosamineがAknS/AknTの自然な基質であることを確認。 これまでに代替基質として使用されていたdTDP-2-deoxyfucoseより100倍、dTDP-daunosamineより1000倍速いKcat値を示す。 partner protein AknTは、L-rhodosamine移動のためのAknSの代謝回転速度を200倍に加速する。 AknTの存在はKm値に影響せず、kcatに影響する。AknS:AknTの最適比率は1:3。 aglycone, L-rhodosamine, 2-deoxyfucose, AknS/T, AknKでの産物は2糖型aclacinomycinが主要産物でだったことから、3糖目は2-deoxyfucoseでなく、これまでの提唱通りL- rhodinoseでありそう。 ACC Q54823 NITE Adria_00350 Pm
- stfMIII (Stref_00280, AM156932 28239-29417, +): putative O-methyltransferase. 3.2 modification methylation; EC 2.1.1.-
  PMID 16751529: Isolation, characterization, and heterologous expression of the biosynthesis gene cluster for the antitumor anthracycline steffimycin. (Appl Environ Microbiol. , 2006) Curator's comment: steffimycin生合成gene clusterのクローニング、特徴づけ。 36ORFsが見つかり、そのうち24ORFsを含む26.5 kb領域がおそらくsteffimycin生合成に関連する。 stfMIII : O-Methyltransferase 配列解析。 stf clusterにある他のmethyltransferase StfMI, StfMII の機能推定からの消去法で、StfMIII には 8-hydroxyl基のO-methylationが割り当てられている。 Related Reference ACC Q83WF2 PmId PMID 19415708: Functional analysis of MycE and MycF, two O-methyltransferases involved in the biosynthesis of mycinamicin macrolide antibiotics. (Chembiochem. , 2009) Curator's comment: Blast 4th, id45%, 3e-75 Micromonospora griseorubida_mycE Methyltransferase mycinamicin生合成における2つのO-methyltransferase、MycE と MycFの機能を解析している。 mycE, mycFそれぞれの遺伝子をHis-tagを付けてE. coliで発現させて精製し、各々の機能を調べている。 各酵素はS-adenosyl-L-methionine (SAM)-dependent deoxysugar methyltransferaseであることが確認された。MycEの最適反応には、MycFよりも明白にMg(2+)が必要。 MycE → aglycone付着6-deoxyalloseのC2''-OHをmethylation = javose MycF → aglycone付着javoseのC3''-OHをmethylation = mycinose ACC O54261 NITE Nogl_00410 PmId PMID 22120896: Identification of late-stage glycosylation steps in the biosynthetic pathway of the anthracycline nogalamycin. (Chembiochem. , 2012) Curator's comment: Blast 16th, id45%, 3e-61 Streptomyces nogalater_snogY SnogY [DoBISCUIT]demethoxynogalose C-2' O-methyltransferase_snogY aglycone生合成とdeoxysugar形成に必要な29ORFsを含むpSnogaoriを異種ホストS. albusに導入。 ・3',4'-demethoxyno
- Stref_00290 (AM156932 33797-29583, -): hypothetical protein. 5.4 hypothetical protein
  note: ORF29
  PMID 16751529: Isolation, characterization, and heterologous expression of the biosynthesis gene cluster for the antitumor anthracycline steffimycin. (Appl Environ Microbiol. , 2006) Curator's comment: steffimycin生合成gene clusterのクローニング、特徴づけ。 36ORFsが見つかり、そのうち24ORFsを含む26.5 kb領域がおそらくsteffimycin生合成に関連し、一次代謝関連genesとhousekeeping genesを含む12ORFsによって挟まれている。 orf29-32は類似性のあるタンパクなし。 orf29はsteffimycin生合成には関係ないとされる12ORFsに含まれるが、異種性steffimycin発現のためのplasmid pEM4STFaには含まれている。
- Stref_00300 (AM156932 34971-33847, -): hypothetical protein. 5.4 hypothetical protein
  note: ORF30
  PMID 16751529: Isolation, characterization, and heterologous expression of the biosynthesis gene cluster for the antitumor anthracycline steffimycin. (Appl Environ Microbiol. , 2006) Curator's comment: steffimycin生合成gene clusterのクローニング、特徴づけ。 36ORFsが見つかり、そのうち24ORFsを含む26.5 kb領域がおそらくsteffimycin生合成に関連し、一次代謝関連genesとhousekeeping genesを含む12ORFsによって挟まれている。 orf29-32は類似性のあるタンパクなし。 orf30を完全には含まない異種性発現株S.albus strain STFaRHAMでsteffimycinの生合成ができている。
- Stref_00310 (AM156932 36010-34976, -): hypothetical protein. 5.4 hypothetical protein
  note: ORF31
  PMID 16751529: Isolation, characterization, and heterologous expression of the biosynthesis gene cluster for the antitumor anthracycline steffimycin. (Appl Environ Microbiol. , 2006) Curator's comment: steffimycin生合成gene clusterのクローニング、特徴づけ。 36ORFsが見つかり、そのうち24ORFsを含む26.5 kb領域がおそらくsteffimycin生合成に関連し、一次代謝関連genesとhousekeeping genesを含む12ORFsによって挟まれている。 orf29-32は類似性のあるタンパクなし。 orf31-36を含まない異種性発現株S.albus strain STFaRHAMでsteffimycinの生合成ができている。
- Stref_00320 (AM156932 37308-36061, -): hypothetical protein. 5.4 hypothetical protein
  note: ORF32
  PMID 16751529: Isolation, characterization, and heterologous expression of the biosynthesis gene cluster for the antitumor anthracycline steffimycin. (Appl Environ Microbiol. , 2006) Curator's comment: steffimycin生合成gene clusterのクローニング、特徴づけ。 36ORFsが見つかり、そのうち24ORFsを含む26.5 kb領域がおそらくsteffimycin生合成に関連し、一次代謝関連genesとhousekeeping genesを含む12ORFsによって挟まれている。 orf29-32は類似性のあるタンパクなし。 orf31-36を含まない異種性発現株S.albus strain STFaRHAMでsteffimycinの生合成ができている。
- Stref_00330 (AM156932 39223-37796, -): hypothetical protein. 5.4 hypothetical protein
  note: ORF33
  PMID 16751529: Isolation, characterization, and heterologous expression of the biosynthesis gene cluster for the antitumor anthracycline steffimycin. (Appl Environ Microbiol. , 2006) Curator's comment: steffimycin生合成gene clusterのクローニング、特徴づけ。 36ORFsが見つかり、そのうち24ORFsを含む26.5 kb領域がおそらくsteffimycin生合成に関連し、一次代謝関連genesとhousekeeping genesを含む12ORFsによって挟まれている。 orf1-4, 33-36は、S. coelicolor A3(2) and S. avermitilis MA-4680由来の関連タンパクと有意な類似性あり。遺伝子構成も同じ。 orf31-36を含まない異種性発現株S.albus strain STFaRHAMでsteffimycinの生合成ができている。
- fmt (Stref_00340, AM156932 40605-39673, -): putative methionyl-tRNA formyltransferase. 4.2 translation; EC 2.1.2.9
  note: ORF34
  PMID 16751529: Isolation, characterization, and heterologous expression of the biosynthesis gene cluster for the antitumor anthracycline steffimycin. (Appl Environ Microbiol. , 2006) Curator's comment: steffimycin生合成gene clusterのクローニング、特徴づけ。 36ORFsが見つかり、そのうち24ORFsを含む26.5 kb領域がおそらくsteffimycin生合成に関連し、一次代謝関連genesとhousekeeping genesを含む12ORFsによって挟まれている。 orf1-4, 33-36は、S. coelicolor A3(2) and S. avermitilis MA-4680由来の関連タンパクと有意な類似性あり。遺伝子構成も同じ。 orf31-36を含まない異種性発現株S.albus strain STFaRHAMでsteffimycinの生合成ができている。 Related Reference ACC P23882 PmId PMID 1624424: ( , ) PMID 8432722: ( , ) PMID 8887566: ( , ) PMID 9843487: ( , ) Curator's comment: Blast 243rd, id41%, 9e-53 E.coli_fmt Methionyl-tRNA formyltransferase(EC EC 2.1.2.9) 配列決定、クローニング、酵素活性測定、立体構造解析を行なっている。
- Stref_00350 (AM156932 40935-41486, +): hypothetical protein. 5.4 hypothetical protein
  note: ORF35
  PMID 16751529: Isolation, characterization, and heterologous expression of the biosynthesis gene cluster for the antitumor anthracycline steffimycin. (Appl Environ Microbiol. , 2006) Curator's comment: steffimycin生合成gene clusterのクローニング、特徴づけ。 36ORFsが見つかり、そのうち24ORFsを含む26.5 kb領域がおそらくsteffimycin生合成に関連し、一次代謝関連genesとhousekeeping genesを含む12ORFsによって挟まれている。 orf1-4, 33-36は、S. coelicolor A3(2) and S. avermitilis MA-4680由来の関連タンパクと有意な類似性あり。遺伝子構成も同じ。 orf31-36を含まない異種性発現株S.albus strain STFaRHAMでsteffimycinの生合成ができている。

PKS Type: TypeII
Starter Unit: acetyl-CoA
Chain Length: 10
Sugar Unit: 2-O-methyl-L-rhamnose
Classification: Anthracycline
Activity: Antitumor
Composition: C28H30O13, Steffimycin

References
Isolation, characterization, and heterologous expression of the biosynthesis gene cluster for the antitumor anthracycline steffimycin. Gullon S, Olano C, Abdelfattah MS, Brana AF, Rohr J, Mendez C, Salas JA. Appl Environ Microbiol. 72 (2006) 4172-83, PMID 16751529
Glycosylated derivatives of steffimycin: insights into the role of the sugar moieties for the biological activity. Olano C, Abdelfattah MS, Gullon S, Brana AF, Rohr J, Mendez C, Salas JA. Chembiochem. 9 (2008) 624-33, PMID 18224649